Decrease, sox10 leads to N/A, Neurodegeneration
Key event relationship 3060, AOP-Wiki
Upstream event: Decrease, sox10
Downstream event: N/A, Neurodegeneration

Part of:
- Neuron defect induced early behavioral change (AOP 471)